Curated chemical-gene interactions, Comparative Toxicogenomics Database
Organism: Rattus norvegicus

The compound results in increased expression of protein:
- Cdk4, Rb1 (PMID 33484087)

The compound results in decreased activity of protein:
- Ace (PMID 16390204)

The compound binds to protein:
- Hmgcr (PMID 30273964)

The compound results in decreased expression of protein:
- Il2 (PMID 33484087)

Interactions in context:
- the compound inhibits the reaction [Doxorubicin results in increased expression of ACTA2 protein] (PMID 33484087)
- the compound inhibits the reaction [lead acetate results in increased expression of APP protein modified form] (PMID 25088297)
- the compound inhibits the reaction [Doxorubicin results in increased expression of BAX mRNA] (PMID 18611398)
- the compound inhibits the reaction [Doxorubicin results in increased expression of BAX protein] (PMID 18611398)
- the compound inhibits the reaction [Doxorubicin results in decreased expression of BCL2 mRNA] (PMID 18611398)
- the compound inhibits the reaction [Doxorubicin results in decreased expression of BCL2 protein] (PMID 18611398)
- the compound inhibits the reaction [Doxorubicin results in decreased activity of CAT protein] (PMID 33484087)
- the compound inhibits the reaction [Doxorubicin results in decreased expression of CDK4 protein] (PMID 33484087)
- the compound inhibits the reaction [Doxorubicin results in increased expression of CDKN2A protein] (PMID 33484087)
- the compound inhibits the reaction [Doxorubicin results in increased expression of [CKM protein binds to CKB protein]] (PMID 33484087)
- the compound results in decreased expression of [CKM protein binds to CKB protein] (PMID 33484087)
- the compound inhibits the reaction [lead acetate results in increased phosphorylation of EIF2AK3 protein] (PMID 25088297)
- the compound inhibits the reaction [lead acetate results in increased phosphorylation of EIF2S1 protein] (PMID 25088297)
- the compound inhibits the reaction [lead acetate results in increased phosphorylation of ERN1 protein] (PMID 25088297)
- the compound inhibits the reaction [[Cholesterol co-treated with Cholic Acid] results in decreased expression of HMGCR mRNA] (PMID 30273964)
- the compound inhibits the reaction [[Cholesterol co-treated with Cholic Acid] results in increased activity of HMGCR protein] (PMID 30273964)
- the compound inhibits the reaction [[Cholesterol co-treated with Cholic Acid] results in decreased expression of HNF4A mRNA] (PMID 30273964)
- the compound inhibits the reaction [lead acetate results in increased expression of HSPA5 protein] (PMID 25088297)
- the compound inhibits the reaction [lead acetate results in increased expression of IL1B protein] (PMID 25088297)
- the compound inhibits the reaction [Doxorubicin results in increased expression of IL2 protein] (PMID 33484087)
- the compound inhibits the reaction [Doxorubicin results in increased expression of IL6 protein] (PMID 33484087)
- the compound inhibits the reaction [[Cholesterol co-treated with Cholic Acid] results in increased activity of LCAT protein] (PMID 30273964)
- the compound inhibits the reaction [[Cholesterol co-treated with Cholic Acid] results in decreased expression of LDLR mRNA] (PMID 30273964)
- the compound inhibits the reaction [[Cholesterol co-treated with Cholic Acid] results in increased activity of LPL protein] (PMID 30273964)
- the compound inhibits the reaction [lead acetate results in increased phosphorylation of MAPK8 protein] (PMID 25088297)
- the compound inhibits the reaction [lead acetate results in increased phosphorylation of MAPK9 protein] (PMID 25088297)
- the compound inhibits the reaction [lead acetate results in increased phosphorylation of MAPT protein] (PMID 25088297)
- the compound inhibits the reaction [[Cholesterol co-treated with Cholic Acid] results in decreased secretion of PON1 protein] (PMID 30273964)
- the compound inhibits the reaction [lead acetate results in increased expression of PTGS2 protein] (PMID 25088297)
- the compound inhibits the reaction [Doxorubicin results in decreased expression of RB1 protein] (PMID 33484087)
- the compound inhibits the reaction [lead acetate affects the localization of RELA protein] (PMID 25088297)
- the compound inhibits the reaction [Doxorubicin results in increased expression of TGFB1 protein] (PMID 33484087)
- the compound inhibits the reaction [Doxorubicin results in increased expression of TNF protein] (PMID 33484087)
- the compound inhibits the reaction [lead acetate results in increased expression of TNF protein] (PMID 25088297)
- the compound inhibits the reaction [Doxorubicin results in increased expression of TNNI1 protein] (PMID 33484087)

Effects on cell and tissue processes:
- the compound inhibits the reaction [Doxorubicin results in increased creatine kinase activity], in Serum (PMID 33484087)
- the compound results in decreased creatine kinase activity, in Serum (PMID 33484087)
- the compound affects glutathione metabolic process, in Heart (PMID 33484087)
- [the compound affects glutathione metabolic process] which results in increased abundance of Glutathione, in Heart (PMID 33484087)
- the compound inhibits the reaction [[Doxorubicin affects glutathione metabolic process] which results in decreased abundance of Glutathione], in Heart (PMID 33484087)
- the compound inhibits the reaction [Doxorubicin results in decreased glutathione transferase activity], in Heart (PMID 33484087)
- the compound inhibits the reaction [Doxorubicin results in increased lactate dehydrogenase activity], in Serum (PMID 33484087)
- the compound results in decreased lactate dehydrogenase activity, in Serum (PMID 33484087)
- the compound inhibits the reaction [Doxorubicin results in increased L-aspartate:2-oxoglutarate aminotransferase activity], in Serum (PMID 33484087)
- the compound affects lipid catabolic process, in Heart (PMID 33484087)
- [the compound affects lipid catabolic process] which results in decreased abundance of Malondialdehyde, in Heart (PMID 33484087)
- the compound inhibits the reaction [[Doxorubicin affects lipid catabolic process] which results in increased abundance of Malondialdehyde], in Heart (PMID 33484087)
- the compound inhibits the reaction [[Cholesterol co-treated with Cholic Acid] results in decreased lipid homeostasis], in Liver (PMID 30273964)
- the compound inhibits the reaction [[[Cholesterol co-treated with Cholic Acid] results in decreased lipid homeostasis] which results in increased abundance of Cholesterol], in Liver (PMID 30273964)
- the compound inhibits the reaction [[[Cholesterol co-treated with Cholic Acid] results in decreased lipid homeostasis] which results in increased abundance of Triglycerides], in Liver (PMID 30273964)
- the compound inhibits the reaction [[Cholesterol co-treated with Cholic Acid] results in increased lipid oxidation], in Liver (PMID 30273964)
- the compound inhibits the reaction [[[Cholesterol co-treated with Cholic Acid] results in increased lipid oxidation] which results in increased abundance of Malondialdehyde], in Liver (PMID 30273964)
- the compound inhibits the reaction [lead acetate results in increased lipid oxidation], in Brain (PMID 25088297)
- the compound inhibits the reaction [[lead acetate results in increased lipid oxidation] which results in increased abundance of Thiobarbituric Acid Reactive Substances], in Brain (PMID 25088297)
- the compound inhibits the reaction [lead acetate results in increased positive regulation of JNK cascade], in Brain (PMID 25088297)
- the compound inhibits the reaction [lead acetate results in increased positive regulation of p38MAPK cascade], in Brain (PMID 25088297)
- the compound inhibits the reaction [lead acetate results in increased positive regulation of reactive oxygen species biosynthetic process], in Brain (PMID 25088297)
- the compound inhibits the reaction [Doxorubicin results in increased protein oxidation], in Heart (PMID 33484087)
- the compound inhibits the reaction [Lead results in increased response to oxidative stress], in Hippocampus, Neurons (PMID 15336320)
- the compound inhibits the reaction [Doxorubicin results in decreased superoxide dismutase activity], in Heart (PMID 33484087)
- the compound results in increased superoxide dismutase activity, in Heart (PMID 33484087)

Compound: Proanthocyanidins (MeSH D044945)
